Enzyme: galactan exo-1,6-beta-galactobiohydrolase (non-reducing end)
EC 3.2.1.213
Class: Hydrolases > Glycosylases > Glycosidases, i.e. enzymes that hydrolyse O- and S-glycosyl compounds
Systematic name: exo-beta-(1->6)-galactobiohydrolase (non-reducing end)
Also called: exo-beta-1,6-galactobiohydrolase; 1,6Gal (gene name)

[Reaction]
* Hydrolysis of (1->6)-beta-D-galactosidic linkages in arabinogalactan proteins and (1->3):(1->6)-beta-galactans to yield (1->6)-beta-galactobiose as the final product.

[Comment]
* The enzyme, characterized from the bacterium Bifidobacterium longum, specifically hydrolyses (1->6)-beta-galactobiose from the non-reducing terminal of (1->6)-beta-D-galactooligosaccharides with a degree of polymerization (DP) of 3 or higher, using an exo mode of action. The enzyme cannot hydrolyse alpha-L-arabinofuranosylated (1->6)-beta-galactans (as found in arabinogalactans) and does not act on (1->3)-beta-D- or (1->4)-beta-D-galactans. cf. EC 3.2.1.164, galactan endo-1,6-beta-galactosidase.

[Orthologs]
* galactan exo-1,6-beta-galactobiohydrolase (non-reducing end) (K24100)

[History]
* EC 3.2.1.213 created 2020

[References]
* Fujita K et al. Degradative enzymes for type II arabinogalactan side chains in Bifidobacterium longum subsp. longum. Appl Microbiol Biotechnol 103:1299-1310 (2019) PMID:30564851
